IDH3B (Homo sapiens): relations recorded in Comparative Toxicogenomics Database

IDH3B is affected by 5-methyl-4-oxido-2-pyrazin-4-iumcarboxylic acid [PMID 25352640]; Bisphenol B [PMID 34186270]; Selenium [PMID 19244175]; T-2 toxin [PMID 31863870]; Vitamin E [PMID 19244175]; aflatoxin B1 [PMID 27153756]; aristolochic acid A [PMID 33212167]; benzo[a]pyrene [PMID 27901495]; bisphenol A [PMID 21786754, 30903817, 34186270, 37567409]; bisphenol F [PMID 34186270]; cadmium dichloride [PMID 24527689]; decabromodiphenyl ether [PMID 24834073]; fenofibrate [PMID 24752549]; ivermectin [PMID 32959892]; lead(0) [PMID 19921347]; nickel sulfate [PMID 22714537]; ochratoxin A [PMID 19287073]; paracetamol [PMID 25704631, 29067470]; perfluorohexanesulfonic acid [PMID 25812627]; perfluorononanoic acid [PMID 25812627]; perfluorooctane-1-sulfonic acid [PMID 25812627]; perfluorooctanoic acid [PMID 25812627, 26879310]; quercetin [PMID 14750173]; sodium arsenite [PMID 29361514, 34032870]; sunitinib [PMID 31533062].